Organism: Rhizobium meliloti (strain 1021) (Ensifer meliloti) (Sinorhizobium meliloti)

Member: Phosphonoacetaldehyde dehydrogenase, gene phnY (RB0979), UniProt Q92UV7, EC 1.2.1.-
  phosphonoacetaldehyde + NAD(+) + H2O = phosphonoacetate + NADH + 2 H(+) [RHEA:58152] PMID:24361046
  Function: Plays an important role in phosphonate degradation by catalyzing the NAD-dependent conversion of phosphonoacetaldehyde (PnAA) to phosphonoacetate (PnA). Has low in vitro activity with the related compounds phosphonopropionaldehyde (3-oxopropyl phosphonate) and glyceraldehyde 3-phosphate.
  Evidence for the pathway: experimental (PMID:24361046)

Pathway: Phosphorus metabolism in Rhizobium meliloti (strain 1021) (Ensifer meliloti) (Sinorhizobium meliloti).
